Figitumumab (CP) is a biased agonist of the IGF1R that selectively promotes Beta-arrestin1 (Beta-arr1) signaling in cancer cells
Insulin/Insulin-Like Growth Factors in Cancer: New Roles for the Aryl Hydrocarbon Receptor, Tumor Resistance Mechanisms, and New Blocking Strategies. Travis B. Salisbury, et al. Front Endocrinol (Lausanne). 2015;6:12. PMC4313785, F1

Figitumumab (CP) is a biased agonist of the IGF1R that selectively promotes β-arrestin1 (β-arr1) signaling in cancer cells. (A) IGF1 binding to and activation of the IGF1R stimulates the β-arr1 pathway that leads to proteasomal degradation of the IGF1R through a ubiquitin (Ub)-mediated mechanism and ERK activation. IGF1 binding to the IGF1R also induces IGF1R autophosphorylation and this serves to increase the kinase pathway that promotes the phosphorylation and activation of AKT. (B) CP binding to the IGF1R preferentially increases β-arr1 signaling, and inhibits the IGF1R kinase pathway. By this mechanism, CP downregulates IGF1R and AKT signaling, and increases ERK-mediated mitogenic signaling.

Automatic matches of the figure's words to Homo sapiens gene names (unchecked): IGF1, CP, IRS1
